BER pathway is essential in the nervous system
Genome integrity and disease prevention in the nervous system. Peter J. McKinnon. Genes Dev. 2017 Jun 15;31(12):1180-1194. PMC5558921, F2

The BER pathway is essential in the nervous system. The BER system is required to correct SSBs and oxidative damage and is a critical main DNA repair pathway in the nervous system. The BER components listed in red have been identified in human neurodegenerative disease. The scaffold protein XRCC1 is key for efficient BER, and the repair enzymes aprataxin (APTX) and tyrosyl DNA phosphodiesterase-1 (TDP1) modify the 5′ and 3′ DNA ends, respectively, after damage to allow for religation/repair of the DNA break. Polynucleotide kinase/phosphatase (PNKP) has a dual kinase/phosphatase activity and can process both ends of a DNA break. Mutations in PNKP can result in different neurologic disease characterized by either microcephaly or neurodegeneration.

Automatic matches of the figure's words to Homo sapiens gene names (unchecked): XRCC1, LIG3, TDP1, PNKP, POLB, LIG1, POLE, FEN1, PCNA
